yeast killer toxin K1 family protein
KEGG ortholog K29258
Symbol: YKT-K1
